NAD(+) biosynthesis in Bartonella henselae (strain ATCC 49882 / DSM 28221 / CCUG 30454 / Houston 1) (Rochalimaea henselae)

Class: Cofactor biosynthesis

Sub-pathway: nicotinate D-ribonucleotide from nicotinate
Step 1 of 1: Nicotinate phosphoribosyltransferase, gene pncB (BH00910), UniProt Q6G5H6, EC 6.3.4.21
  5-phospho-alpha-D-ribose 1-diphosphate + nicotinate + ATP + H2O = nicotinate beta-D-ribonucleotide + ADP + phosphate + diphosphate [RHEA:36163]
  Evidence for the pathway: by sequence model
